Mll1683 regulon
Rhizobium etli CFN 42, RegPrecise 3

Biological process: Sugar utilization
Regulator family: LacI
Regulator locus tag: RHE_CH01786
Regulog: Mll1683 - Rhizobiales
Regulator type: Transcription factor
Size: 5 genes in 2 operons
Method: comparative genomics reconstruction; positions are relative to the first gene's start codon

Regulated operons:
Operon mll1683
  Sites: AGTTGACAGCGCAGTCAAAC at -107 (score 4.8); ATTTGCTAGCGCTATCAACT at -84 (score 5.1)
  mll1683 (RHE_CH01786): Transcriptional regulator, LacI family
Operon mll1682-mll1680-mll1679-mll1678
  Sites: AGTTGATAGCGCTAGCAAAT at -154 (score 5.1); GTTTGACTGCGCTGTCAACT at -131 (score 4.8)
  mll1682 (RHE_CH01787): sugar ABC transporter, substrate-binding protein
  mll1680 (RHE_CH01788): sugar ABC transporter, ATP-binding protein
  mll1679 (RHE_CH01789): sugar ABC transporter, permease protein
  mll1678 (RHE_CH01790): sugar ABC transporter, permease protein
